Plxdc2 (MGI:MGI:1914698)
Organism: Mus musculus
Type: Gene Ontology causal activity model

Other statements:
- Plxdc2 (located in plasma membrane) [sequence orthology: PMID 11559528]